CAST: innate immunity interactions
Curated in InnateDB. Organism: Homo sapiens.

- CAST interacts with ELAVL1 (physical association; CAST rna). anti bait coimmunoprecipitation, epithelial cell, cervical cancer cell line, PMID 19322201
- PLCG1 interacts with CAST (physical association). peptide array, PMID 17474147